TNFSF12: innate immunity interactions
Curated in InnateDB. Organism: Homo sapiens.

TNFSF12 interacts with TNFRSF12A (physical association). far western blotting, epithelial cell, embryonic kidney cell line, PMID 23750247